# tudor domain-containing protein 1/4/6/7
KEGG ortholog K18405
Symbol: TDRD1_4_6_7

Diseases:
* Cataract (H01202)

Functional classification:
* KEGG Orthology (KO) > Brite Hierarchies > Protein families: genetic information processing > Chromosome and associated proteins
* Chromosome and associated proteins > Eukaryotic type > Gene silencing > piRNA pathway

Genes in model organisms:
* Homo sapiens (human): TDRD15, TDRD6, TDRD7, RNF17, TDRD1
* Mus musculus (house mouse): Tdrd7, Tdrd6, Rnf17, Tdrd1
* Drosophila melanogaster (fruit fly): qin, tapas, tud, Kots
* Rattus norvegicus (rat): Tdrd15, Tdrd1, Rnf17, Tdrd6, Tdrd7
* Danio rerio (zebrafish): tdrd7b, rnf17, tdrd7a, tdrd1, tdrd6a, tdrd15

References:
* Reuter M et al. Loss of the Mili-interacting Tudor domain-containing protein-1 activates transposons and alters the Mili-associated small RNA profile. Nat Struct Mol Biol 16:639-46 (2009) doi:10.1038/nsmb.1615
* Yin XY et al. Mmip-2/Rnf-17 enhances c-Myc function and regulates some target genes in common with glucocorticoid hormones. Oncogene 20:2908-17 (2001) doi:10.1038/sj.onc.1204417
* Hosokawa M et al. Tudor-related proteins TDRD1/MTR-1, TDRD6 and TDRD7/TRAP: domain composition, intracellular localization, and function in male germ cells in mice. Dev Biol 301:38-52 (2007) doi:10.1016/j.ydbio.2006.10.046
